Text mining of the figure suggests these Homo sapiens genes: HPCA, CDC42, PLD1, STAT3, PC

Caption: Phospholipase D1 (PLD1)-mediated multiple signals contribute to promote neurogenesis of neural stem cells (NSCs). At least three different signals are involved in the regulation of neuronal differentiation of NSCs. Ca2+-dependent signaling (red arrows) is the most important among these signals. Increased intracellular Ca2+ induces hippocalcin (HPCA)-protein kinase Cα (PKCα) activation, which facilitates PKCα-dependent PLD1 activation. Phosphatidic acid (PA), a functional product of PLD1, affects the activation of SH2-domain-containing tyrosine phosphatase-1 (SHP-1). SHP-1 inhibited the activation of STAT3 (Tyr 705) activation, thereby inhibiting astrocytic differentiation and promoting neuronal differentiation in NSCs. The second proposed model for pathway signaling is the PLD1-mediated Bcl-2 expression during neuronal differentiation of NSCs (blue arrows). The model suggests that Bcl-2 expression in neuronal differentiation of NSCs, including neurite outgrowth, depends on PLCγ/PKCα/PLD1/PA/AA/EP4/PGE2/PKA/p38MAPK/CREB/Bcl-2 signaling. The final pathway is the binding of Cdc42 to PLD1, which increased PLD1 activity during neuronal differentiation of NSCs (black arrows). PLD1 activation by Cdc42 increased neurite outgrowth, suggesting that PLD1 activity is required for neuronal differentiation in NSCs
Paper: Phospholipase D1 Signaling: Essential Roles in Neural Stem Cell Differentiation. Shin-Young Park, et al. J Mol Neurosci. 2018;64(3):333-340. PMC5874277, F3
Pathway figure: Phospholipase D1 and neurogenesis of neural stem cells
